L-serine biosynthesis in Escherichia coli O1:K1 / APEC

Class: Amino-acid biosynthesis

Sub-pathway: L-serine from 3-phospho-D-glycerate
Step 2 of 3: Phosphoserine aminotransferase, gene serC (Ecok1_08300), UniProt A1A9I4, EC 2.6.1.52
  O-phospho-L-serine + 2-oxoglutarate = 3-phosphooxypyruvate + L-glutamate [RHEA:14329]
  4-(phosphooxy)-L-threonine + 2-oxoglutarate = (R)-3-hydroxy-2-oxo-4-phosphooxybutanoate + L-glutamate [RHEA:16573]
  Cofactors: pyridoxal 5'-phosphate
  Location: Cytoplasm
  Evidence for the pathway: by sequence model
